Organisms with evidence: Escherichia coli str. K-12 substr. MG1655, Saccharopolyspora spinosa, Haloferax volcanii, Streptomyces antibioticus, Saccharopolyspora erythraea NRRL 2338, Escherichia coli, Streptomyces sp. KCTC 0041BP, Aneurinibacillus thermoaerophilus, Streptomyces venezuelae, Actinoalloteichus caeruleus, Streptomyces argillaceus, Streptomyces ravidus, Streptomyces fradiae, Streptomyces peucetius subsp. caesius, Sulfurisphaera tokodaii, Micromonospora megalomicea, Streptomyces venezuelae ATCC 10712, Amycolatopsis orientalis
Source: MetaCyc
The source copy stores no step order; order and directions below are inferred from shared metabolites.

Reaction steps:
1. dTTP + α-D-glucopyranose 1-phosphate + H+ => dTDP-α-D-glucose + diphosphate (EC 2.7.7.24)
   enzyme: dTDP-glucose pyrophosphorylase [Escherichia coli], encoded by rffH (b3789); located in cytosol
   enzyme: glucose-1-phosphate thymidylyltransferase [Saccharopolyspora spinosa], encoded by gtt (Q93EK1)
   enzyme: glucose-1-phosphate thymidylyltransferase [Haloferax volcanii], encoded by agl11 (HVO_2057)
   enzyme: glucose-1-phosphate thymidylyltransferase [Streptomyces antibioticus], encoded by oleS (Q9RR29)
   enzyme: glucose-1-phosphate thymidylyltransferase [Saccharopolyspora erythraea], encoded by rfbA (A4FPS2)
   enzyme: glucose-1-phosphate thymidylyltransferase [Escherichia coli], encoded by rmlA (Q6E7F3)
   enzyme: glucose-1-phosphate thymidylyltransferase [Streptomyces sp. KCTC 0041BP], encoded by gerD (Q331R2)
   enzyme: glucose-1-phosphate thymidylyltransferase [Aneurinibacillus thermoaerophilus], encoded by rmlA (Q6T1W3)
   enzyme: glucose-1-phosphate thymidylyltransferase [Streptomyces venezuelae], encoded by desIII (Q9ZGH2), jadQ
   enzyme: glucose-1-phosphate thymidylyltransferase [Actinoalloteichus caeruleus], encoded by novV (Q9L9E6)
   enzyme: dTDP-glucose pyrophosphorylase [Escherichia coli], encoded by rfbA (b2039); cofactors: Mg2+; inhibited by UDP-D-glucose (competitive), diphosphate, dTDP-β-L-rhamnose, dTDP-α-D-glucose; located in cytosol
   enzyme: glucose-1-phosphate thymidylyltransferase, gene not recorded
   enzyme: glucose-1-phosphate thymidylyltransferase [Streptomyces argillaceus], encoded by mtmD (Q194R4)
   enzyme: glucose-1-phosphate thymidylyltransferase [Streptomyces ravidus], encoded by ravd (D1H0J0)
   enzyme: glucose-1-phosphate thymidylyltransferase [Streptomyces fradiae], encoded by tylA1 (Q54143)
   enzyme: glucose-1-phosphate thymidylyltransferase [Streptomyces peucetius subsp. caesius], encoded by dnmL (C6K8M0)
   enzyme: glucose-1-phosphate thymidylyltransferase [Sulfolobus tokodaii], encoded by ST0452 (STK_04520); cofactors: Mg2+
   enzyme: glucose-1-phosphate thymidylyltransferase [Micromonospora megalomicea], encoded by megL
2. dTDP-α-D-glucose => H2O + dTDP-4-dehydro-6-deoxy-α-D-glucopyranose (EC 4.2.1.46)
   enzyme: dTDP-glucose 4,6-dehydratase [Streptomyces sp. KCTC 0041BP], encoded by gerE (Q331R3); cofactors: NAD+
   enzyme: dTDP-glucose 4,6-dehydratase [Escherichia coli], encoded by rmlB (Q6E7F4)
   enzyme: dTDP-glucose 4,6-dehydratase [Aneurinibacillus thermoaerophilus], encoded by rmlB (Q6T1W2)
   enzyme: dTDP-glucose 4,6-dehydratase [Streptomyces venezuelae], encoded by desIV (Q9ZGH3), jadT (Q939Q5)
   enzyme: dTDP-glucose 4,6-dehydratase [Actinoalloteichus caeruleus], encoded by novT (Q9L9E8)
   enzyme: dTDP-glucose 4,6-dehydratase, gene not recorded
   enzyme: dTDP-glucose 4,6-dehydratase [Streptomyces fradiae], encoded by tylA2 (Q54144)
   enzyme: dTDP-glucose 4,6-dehydratase [Escherichia coli], encoded by rfbB (b2041); cofactors: NAD+; inhibited by R'C(R)SH, dTDP-6-deoxy-α-D-glucose (competitive); located in cytosol
   enzyme: dTDP-glucose 4,6-dehydratase [Streptomyces argillaceus], encoded by mtmE (Q194R3)
   enzyme: dTDP-D-glucose 4,6-dehydratase [Streptomyces peucetius subsp. caesius], encoded by dnmM (Q9R5L1); cofactors: NAD+
   enzyme: dTDP-glucose 4,6-dehydratase [Streptomyces ravidus], encoded by ravE (D1H0J1); cofactors: NAD+
   enzyme: dTDP-glucose 4,6-dehydratase [Streptomyces antibioticus], encoded by oleE (Q9RR28)
   enzyme: dTDP-glucose-4,6-dehydratase [Haloferax volcanii], encoded by agl12 (HVO_2059)
   enzyme: dTDP-glucose 4,6-dehydratase [Saccharopolyspora erythraea], encoded by gdh (Q54116); cofactors: NAD+; inhibited by dTTP (competitive), dTDP (competitive)
   enzyme: dTDP-glucose 4,6-dehydratase [Escherichia coli], encoded by rffG (b3788); cofactors: NAD+; located in cytosol
   enzyme: dTDP-glucose 4,6-dehydratase [Saccharopolyspora spinosa], encoded by gdh (Q93EK0); activated by NAD+
   enzyme: dTDP-glucose 4,6-dehydratase [Micromonospora megalomicea], encoded by megM
3. dTDP-4-dehydro-6-deoxy-α-D-glucopyranose => dTDP-2,6-dideoxy-D-glycero-hex-2-enos-4-ulose + H2O + H+
   enzyme: dTDP-4-dehydro-6-deoxy-D-glucose 2,3-dehydratase [Streptomyces argillaceus], encoded by mtmV (Q194Q2)
   enzyme: dTDP-4-dehydro-6-deoxy-D-glucose 2,3-dehydratase [Saccharopolyspora spinosa], encoded by spnO (A8926_6443)
   enzyme: dTDP-4-dehydro-6-deoxy-D-glucose 2,3-dehydratase [Saccharopolyspora erythraea], encoded by eryBVI (A4F7N4)
   enzyme: dTDP-4-dehydro-6-deoxy-D-glucose 2,3-dehydratase [Amycolatopsis orientalis], encoded by evaA (O52793)
   enzyme: dTDP-4-dehydro-6-deoxy-D-glucose 2,3-dehydratase [Streptomyces antibioticus], encoded by oleV (Q9RR31)
   enzyme: dTDP-4-dehydro-6-deoxy-D-glucose 2,3-dehydratase [Micromonospora megalomicea], encoded by megBVI (Q9F841)
   enzyme: dTDP-4-dehydro-6-deoxy-D-glucose 2,3-dehydratase [Streptomyces venezuelae], encoded by jadO (Q9AL96)
4. dTDP-2,6-dideoxy-D-glycero-hex-2-enos-4-ulose + H+ => dTDP-3,4-didehydro-2,6-dideoxy-α-D-glucose (spontaneous)
5. dTDP-3,4-didehydro-2,6-dideoxy-α-D-glucose + NADPH + H+ => dTDP-4-dehydro-2,6-dideoxy-α-D-threo-hexopyranose + NADP+ (EC 1.1.1.384)
   enzyme: dTDP-3,4-didehydro-2,6-dideoxy-α-D-glucose reductase [Streptomyces venezuelae], encoded by jadP (Q939Q8)
   enzyme: dTDP-3,4-diketo-2,6-dideoxy-D-glucose 3-ketoreductase [Saccharopolyspora spinosa], encoded by spnN (Q9ALN5)
   enzyme: dTDP-2,6-dideoxy-D-glycero-hex-2-enos-4-ulose 3-ketoreductase [Streptomyces antibioticus], encoded by oleW (Q9RR32)
6. dTDP-4-dehydro-2,6-dideoxy-α-D-threo-hexopyranose => dTDP-4-dehydro-2,6-dideoxy-α-L-glucose (EC 5.1.3.-)
   enzyme: NDP-2,6-dideoxy-4-hexulose 5-epimerase [Streptomyces venezuelae], encoded by jadU (Q939Q4)
7. dTDP-4-dehydro-2,6-dideoxy-α-L-glucose + NADPH + H+ => dTDP-β-L-digitoxose + NADP+ (EC 1.1.1.-)
   enzyme: NDP-2,6-dideoxy-L-erythro-4-hexulose 4-ketoreductase [Streptomyces venezuelae], encoded by jadV (Q939Q3)

Genes (43): rffH, gtt, agl11, oleS, rfbA, rmlA, gerD, desIII, novV, mtmD, ravd, tylA1, dnmL, ST0452, megL, jadQ, gerE, rmlB, desIV, novT, tylA2, rfbB, jadT, mtmE, dnmM, ravE, oleE, agl12, gdh, rffG, megM, mtmV, spnO, eryBVI, evaA, oleV, megBVI, jadO, jadP, spnN, oleW, jadU, jadV

Pathway name: dTDP-β-L-digitoxose biosynthesis

Identifier: PWY-7657
Synonyms: dTDP-β-L-digitoxose biosynthesis
Pathway class: dTDP-sugar Biosynthesis
Expected taxonomic range: Bacteria
